# GNAI3 (part 3 of 3)
Type: protein
Organism: Homo sapiens
Identifier: P08754
Protein name: Guanine nucleotide-binding protein G(i) subunit alpha-3

Curated causal relations that act on it:
1. hsa-miR-222-5p (microRNA) represses the expression of GNAI3 by post transcriptional regulation.
  Evidence (PMID 25444921; Homo sapiens, SMMC-7721 cell): MiR-222 directly binds to the 3′UTR of GNAI3 and post-transcriptionally regulates GNAI3 expression.